N-Glycan Biosynthesis (SMP0002400, PW002501)

Organism: Saccharomyces cerevisiae
Category: Metabolite Pathway / Metabolic

Description
The N-glycan biosynthesis is a pathway involving the creation of a dolichol, and the consecutive reactions involving the addition of Acetylglucosaminyl groups, mannosyl groups and glucosyl groups. The set of reactions all happen in the ER membrane. The resulting glucosyl3mannosyl9-N-acetylglucosaminyl2-diphosphodolichol is used as protein modificator.

Reactions
1. Cytidine triphosphate + Dolichol-20 => CDP + Hydrogen Ion + Dolichol phosphate; catalysed by dolichol kinase (SEC59); EC 2.7.1.108
2. Uridine diphosphate-N-acetylglucosamine + Dolichol phosphate => Uridine 5'-monophosphate + N-acetyl-α-D-glucosaminyl-diphosphodolichol; catalysed by UDP-N-acetylglucosamine--dolichyl-phosphate N-acetylglucosaminephosphotransferase (ALG7); EC 2.7.8.15
3. Uridine diphosphate-N-acetylglucosamine + N-acetyl-α-D-glucosaminyl-diphosphodolichol => (N-Acetylglucosaminyl)2-diphosphodolichol + UDP + Hydrogen Ion; catalysed by N-acetylglucosaminyldiphosphodolichol N-acetylglucosaminyltransferase (ALG14, ALG13); EC 2.4.1.141
4. (N-Acetylglucosaminyl)2-diphosphodolichol + Guanosine diphosphate mannose => Mannosyl-(N-acetylglucosaminyl)2-diphosphodolichol + Guanosine diphosphate + Hydrogen Ion; catalysed by Chitobiosyldiphosphodolichol beta-mannosyltransferase (ALG1); EC 2.4.1.142
5. Mannosyl-(N-acetylglucosaminyl)2-diphosphodolichol + Guanosine diphosphate mannose => (Mannosyl)2-(N-acetylglucosaminyl)2-diphosphodolichol + Guanosine diphosphate + Hydrogen Ion; catalysed by Alpha-1,3/1,6-mannosyltransferase ALG2 (ALG2); EC 2.4.1.132,2.4.1.257
6. (Mannosyl)2-(N-acetylglucosaminyl)2-diphosphodolichol + Guanosine diphosphate mannose => Guanosine diphosphate + Hydrogen Ion + (Mannosyl)3-(N-acetylglucosaminyl)2-diphosphodolichol; catalysed by Alpha-1,3/1,6-mannosyltransferase ALG2 (ALG2); EC 2.4.1.132,2.4.1.257
7. (Mannosyl)3-(N-acetylglucosaminyl)2-diphosphodolichol + Guanosine diphosphate mannose => 2 Guanosine diphosphate + 2 Hydrogen Ion + (Mannosyl)5-(N-acetylglucosaminyl)2-diphosphodolichol; catalysed by GDP-Man:Man(3)GlcNAc(2)-PP-Dol alpha-1,2-mannosyltransferase (ALG11); EC 2.4.1.131
8. Uridine diphosphate glucose + Dolichol phosphate => UDP + Dolichyl b-D-glucosyl phosphate; catalysed by Dolichyl-phosphate beta-glucosyltransferase (ALG5); EC 2.4.1.117
9. Guanosine diphosphate mannose + Dolichol phosphate => Guanosine diphosphate + dolichyl β-D-mannosyl phosphate; catalysed by Dolichol-phosphate mannosyltransferase (DPM1); EC 2.4.1.83
10. (Mannosyl)5-(N-acetylglucosaminyl)2-diphosphodolichol + dolichyl β-D-mannosyl phosphate => Hydrogen Ion + (Mannosyl)6-(N-acetylglucosaminyl)2-diphosphodolichol + Dolichol phosphate; catalysed by Dol-P-Man:Man(5)GlcNAc(2)-PP-Dol alpha-1,3-mannosyltransferase (ALG3); EC 2.4.1.258
11. (Mannosyl)6-(N-acetylglucosaminyl)2-diphosphodolichol + dolichyl β-D-mannosyl phosphate => (Mannosyl)7-(N-acetylglucosaminyl)2-diphosphodolichol + Hydrogen Ion + Dolichol phosphate; catalysed by Alpha-1,2-mannosyltransferase ALG9 (ALG9); EC 2.4.1.259,2.4.1.261
12. (Mannosyl)7-(N-acetylglucosaminyl)2-diphosphodolichol + dolichyl β-D-mannosyl phosphate => Hydrogen Ion + (Mannosyl)8-(N-acetylglucosaminyl)2-diphosphodolichol + Dolichol phosphate; catalysed by Dol-P-Man:Man(7)GlcNAc(2)-PP-Dol alpha-1,6-mannosyltransferase (ALG12); EC 2.4.1.260
13. (Mannosyl)8-(N-acetylglucosaminyl)2-diphosphodolichol + dolichyl β-D-mannosyl phosphate => (Mannosyl)9-(N-acetylglucosaminyl)2-diphosphodolichol + Hydrogen Ion + Dolichol phosphate; catalysed by Alpha-1,2-mannosyltransferase ALG9 (ALG9)
14. (Mannosyl)9-(N-acetylglucosaminyl)2-diphosphodolichol + Dolichyl b-D-glucosyl phosphate => Glucosyl-(mannosyl)9-(N-acetylglucosaminyl)2-diphosphodolichol + Hydrogen Ion + Dolichol phosphate; catalysed by Dolichyl pyrophosphate Man9GlcNAc2 alpha-1,3-glucosyltransferase (ALG6); EC 2.4.1.267
15. Glucosyl-(mannosyl)9-(N-acetylglucosaminyl)2-diphosphodolichol + Dolichyl b-D-glucosyl phosphate => (Glucosyl)2(mannosyl)9-(N-acetylglucosaminyl)2-diphosphodolichol + Hydrogen Ion + Dolichol phosphate; catalysed by Dolichyl pyrophosphate Glc1Man9GlcNAc2 alpha-1,3-glucosyltransferase (ALG8); EC 2.4.1.265
16. (Glucosyl)2(mannosyl)9-(N-acetylglucosaminyl)2-diphosphodolichol + Dolichyl b-D-glucosyl phosphate => Hydrogen Ion + Dolichol phosphate + (glucosyl)3(mannosyl)9-(N-acetylglucosaminyl)2-diphosphodolichol; catalysed by Dol-P-Glc:Glc(2)Man(9)GlcNAc(2)-PP-Dol alpha-1,2-glucosyltransferase (DIE2); EC 2.4.1.256

Proteins
dolichol kinase (SEC59, P20048); UDP-N-acetylglucosamine--dolichyl-phosphate N-acetylglucosaminephosphotransferase (ALG7, P07286); Dolichol-phosphate mannosyltransferase (DPM1, P14020); GDP-Man:Man(3)GlcNAc(2)-PP-Dol alpha-1,2-mannosyltransferase (ALG11, P53954); Dol-P-Man:Man(5)GlcNAc(2)-PP-Dol alpha-1,3-mannosyltransferase (ALG3, P38179); UDP-N-acetylglucosamine transferase subunit ALG14 (ALG14, P38242); UDP-N-acetylglucosamine transferase Alg13p subunit (ALG13, P53178); Alpha-1,3/1,6-mannosyltransferase ALG2 (ALG2, P43636); Chitobiosyldiphosphodolichol beta-mannosyltransferase (ALG1, P16661); Dol-P-Man:Man(7)GlcNAc(2)-PP-Dol alpha-1,6-mannosyltransferase (ALG12, P53730); Alpha-1,2-mannosyltransferase ALG9 (ALG9, P53868); Dolichyl-phosphate beta-glucosyltransferase (ALG5, P40350); Dolichyl pyrophosphate Man9GlcNAc2 alpha-1,3-glucosyltransferase (ALG6, Q12001); Dol-P-Glc:Glc(2)Man(9)GlcNAc(2)-PP-Dol alpha-1,2-glucosyltransferase (DIE2, P50076); Dolichyl pyrophosphate Glc1Man9GlcNAc2 alpha-1,3-glucosyltransferase (ALG8, P40351)

Metabolites
(Glucosyl)2(mannosyl)9-(N-acetylglucosaminyl)2-diphosphodolichol; (Mannosyl)2-(N-acetylglucosaminyl)2-diphosphodolichol; (Mannosyl)3-(N-acetylglucosaminyl)2-diphosphodolichol; (Mannosyl)5-(N-acetylglucosaminyl)2-diphosphodolichol; (Mannosyl)6-(N-acetylglucosaminyl)2-diphosphodolichol; (Mannosyl)7-(N-acetylglucosaminyl)2-diphosphodolichol; (Mannosyl)8-(N-acetylglucosaminyl)2-diphosphodolichol; (Mannosyl)9-(N-acetylglucosaminyl)2-diphosphodolichol; (N-Acetylglucosaminyl)2-diphosphodolichol; (glucosyl)3(mannosyl)9-(N-acetylglucosaminyl)2-diphosphodolichol; CDP; Cytidine triphosphate; Dolichol phosphate; Dolichol-20; Dolichyl b-D-glucosyl phosphate; Glucosyl-(mannosyl)9-(N-acetylglucosaminyl)2-diphosphodolichol; Guanosine diphosphate; Guanosine diphosphate mannose; Hydrogen Ion; Mannosyl-(N-acetylglucosaminyl)2-diphosphodolichol; N-acetyl-α-D-glucosaminyl-diphosphodolichol; UDP; Uridine 5'-monophosphate; Uridine diphosphate glucose; Uridine diphosphate-N-acetylglucosamine; dolichyl β-D-mannosyl phosphate

References
PMID 16100113, PMID 9878760, PMID 10336995, PMID 11278778, PMID 8472892, PMID 9732283, PMID 3304149, PMID 17024709, PMID 8054711, PMID 1323123, PMID 2657387, PMID 9169872, PMID 3033607, PMID 7813418, PMID 24374639, PMID 9234674, PMID 9169869, PMID 7985423, PMID 2182636, PMID 7900426, PMID 3053713